hp26695 (BioModels MODEL2404260001): Streptomycin biosynthesis
Organism: an unnamed organism
1 reaction and 1 gene.
The model assigns no subsystems; reactions are grouped by the KEGG pathway of their KEGG reaction, so a group may be only a fragment of its pathway.

reaction | equation | compartment | EC | gene rule | PMID
HEX1: Hexokinase (D-glucose:ATP) | D-Glucose + ATP C10H12N5O13P3 => ADP C10H12N5O10P2 + D-Glucose 6-phosphate + H+ | cytosol | 2.7.1.1, 2.7.1.2 | glk | -